Pathway figure: Molecular regulation of autophagy
Paper: Autophagy: An Integral Component of the Mammalian Stress Response. Stefan W. Ryter, et al. J Biochem Pharmacol Res. ;1(3):176-188. PMC3865984, Fig. 2
Possible Homo sapiens genes, matched automatically to the figure's text: MTOR, RB1CC1, ATG13, ULK1, ATG101

Caption: Molecular regulation of autophagy. Autophagy is regulated by nutrient signals through a signaling pathway involving mammalian target of rapamycin (mTOR). Autophagy is negatively regulated by the Class I phosphatidylinositol 3-kinase (PI3K)/Akt signaling pathway, which activates mTOR in response to insulin and other growth factors. The adenosine 5′-monophosphate-activated protein kinase (AMPK) which is regulated by AMP levels, negatively regulates mTOR, and also phosphorylates ULK1, thereby acting as a positive regulator of autophagy in response to energy exhaustion. mTOR is a major component of the mTOR signaling complex (mTORC1), which regulates the ULK1 complex, consisting of the mammalian uncoordinated-51-like protein kinase ULK1, ATG13, ATG101, and FIP200. Under nutrient rich conditions, mTORC1 inhibits ULK1 kinase activity, thereby inhibiting the activation of autophagy. Autophagy is also regulated by the Beclin 1 complex, consisting of Beclin 1, class III phosphatidylinositol-3-kinase (VPS34 or PI3KC3) and ATG14L. Stimulation of this complex generates phosphatidylinositol-3-phosphate (PI3P), which triggers autophagosomal membrane nucleation.
